Regulon: FMN regulon
Species: Corynebacterium kroppenstedtii DSM 44385
Database: RegPrecise 3
Biological process: Riboflavin biosynthesis
Effector: Flavin mononucleotide
Regulator family: RF00050
Regulog: FMN - Corynebacteriaceae
Regulator type: RNA regulatory element
Size: 1 genes in 1 operons
Method: comparative genomics reconstruction; positions are relative to the first gene's start codon

Regulated operons:
Operon pnuX
  Element: AGTTCGTTCTCAGGG... at -219 (score 109.6)
  pnuX (ckrop_0534): Riboflavin transporter PnuX
